microRNA: mmu-miR-1968-5p
Species: Mus musculus
Database: miRTarBase
Content: experimentally tested microRNA to target interactions; genes are those of the organism named

Repressed targets with strong evidence (1):
- Csf1 (colony stimulating factor 1 (macrophage)): Luciferase reporter assay, qRT-PCR; PMID 34231109

Weak evidence from HITS-CLIP, PMID 19536157 (1):
Ptpre

Weak evidence from HITS-CLIP, PMID 21258322 (3):
Dnaja1, H2-Q4, Ngfr

Weak evidence from HITS-CLIP, PMID 23142080 (2):
- Prrg1 (proline rich Gla (G-carboxyglutamic acid) 1)
- Cdc42bpa (CDC42 binding protein kinase alpha)

Weak evidence from HITS-CLIP, PMID 23597149 (1):
- Itgav (integrin alpha V)

Weak evidence from HITS-CLIP, PMID 25083871 (2):
Creb5, Snx27
